One subsystem of OptFlux repository model iAK692, a genome-scale metabolic model of an organism that the file does not name: 2 reactions.

reaction | equation | compartment | EC | gene rule | PMID
dAMPtex | dAMP [cytosol] <=> dAMP [extra_organism] | several | - | - | - Closed in the default model.
Boundary reactions, extra_organism, closed by default: dAMP.

Subsystem: dAMP transport via diffusion